Fadrozole
Danio rerio, Comparative Toxicogenomics Database, MeSH D017316

Interactions in context:
- Fadrozole inhibits the reaction [bisphenol A results in increased expression of ESR1 mRNA] (PMID 26653335)
- Fadrozole inhibits the reaction [bisphenol S results in increased expression of ESR1 mRNA] (PMID 26653335)
- Fadrozole binds to and results in increased activity of ESR2B protein (PMID 33049310)
- [Fadrozole co-treated with Fulvestrant] inhibits the reaction [bisphenol F results in increased expression of GNRH3 mRNA] (PMID 30893755)
- Fadrozole inhibits the reaction [bisphenol A results in increased expression of GNRH3 mRNA] (PMID 26653335)
- Fadrozole inhibits the reaction [bisphenol S results in increased expression of GNRH3 mRNA] (PMID 26653335)
- [Fadrozole co-treated with Fulvestrant] inhibits the reaction [bisphenol F results in increased expression of KISS1 mRNA] (PMID 30893755)
- Fadrozole inhibits the reaction [bisphenol A results in increased expression of KISS1 mRNA] (PMID 26653335)
- Fadrozole inhibits the reaction [bisphenol F results in increased expression of KISS1 mRNA] (PMID 30893755)
- Fadrozole inhibits the reaction [bisphenol S results in increased expression of KISS1R mRNA] (PMID 26653335)
- Fadrozole inhibits the reaction [bisphenol A results in increased expression of LHB mRNA] (PMID 26653335)
- Fadrozole inhibits the reaction [bisphenol S results in increased expression of LHB mRNA] (PMID 26653335)
- [Fadrozole co-treated with Fulvestrant] inhibits the reaction [bisphenol F results in increased expression of VTG1 mRNA] (PMID 30893755)
- Fadrozole inhibits the reaction [bisphenol F results in increased expression of VTG1 mRNA] (PMID 30893755)

Effects on cell and tissue processes:
- Fadrozole affects locomotory behavior (PMID 29078070)
- Fadrozole inhibits the reaction [bisphenol A results in increased neurogenesis], in Embryonic Structures, Hypothalamus (PMID 25583509)
- Estradiol inhibits the reaction [Fadrozole results in decreased optic vesicle morphogenesis], in Embryo, Nonmammalian (PMID 27633980)
- Fadrozole results in decreased optic vesicle morphogenesis, in Embryo, Nonmammalian (PMID 27633980)
- Fadrozole inhibits the reaction [bisphenol A results in decreased social behavior] (PMID 34808222)
- Fadrozole inhibits the reaction [bisphenol S results in decreased social behavior] (PMID 34808222)
- Estradiol inhibits the reaction [Fadrozole results in decreased swim bladder inflation], in Embryo, Nonmammalian (PMID 27633980)
- Fadrozole results in decreased swim bladder inflation, in Embryo, Nonmammalian (PMID 27633980)
- Fadrozole inhibits the reaction [bisphenol A results in increased thigmotaxis] (PMID 34808222)
- Fadrozole inhibits the reaction [bisphenol S results in increased thigmotaxis] (PMID 34808222)
